Pathway figure: Hippo pathway
Paper: YAP/TAZ Signalling in Colorectal Cancer: Lessons from Consensus Molecular Subtypes. Sophie Mouillet-Richard, et al. Cancers (Basel). 2020 Nov;12(11):3160. PMC7692643, F2
Text mining of the figure suggests these Homo sapiens genes: MST1, LATS1, LATS2

Caption: Schematic representation of the Hippo pathway. Left panel: when the Hippo pathway is on, the core kinases MST1/2 are phosphorylated and in turn phosphorylate the LATS1/2 kinases. Activated LATS1/2 phosphorylate YAP/TAZ, which promotes their cytoplasmic retention through binding to 14-3-3 proteins or their degradation. YAP/TAZ are thus inactive. Right panel: when the Hippo pathway is off, YAP/TAZ are dephosphorylated and can shuttle to the nucleus. Active YAP/TAZ bind transcriptional factors and induce the transcription of target genes such as CTGF or CYR61.
